Organism: Homo sapiens
Source: Lambert2018, tfcat annot

Members (6):
IRX3, NOBOX, NOTO, TSN, TXK, ZNF326

Category: DNA Binding;Indeterminate - There is no evidence for or against this genes role as a TF